iLF82_1304: Pentose Phosphate Pathway
Organism: Escherichia coli LF82
12 reactions and 13 genes.

reaction | equation | compartment | EC | gene rule | PMID
G6PDH2r: Glucose 6-phosphate dehydrogenase | D-Glucose 6-phosphate + NADP+ ⇌ 6-phospho-D-glucono-1,5-lactone + H+ + NADPH | cytosol | 1.1.1.363, 1.1.1.49 | zwf [LF82_3733] | -
PGL: 6-phosphogluconolactonase | 6-phospho-D-glucono-1,5-lactone + H2O → 6-Phospho-D-gluconate + H+ | cytosol | 3.1.1.31 | pgl [LF82_1631] | -
EDD: 6-phosphogluconate dehydratase | 6-Phospho-D-gluconate → 2-Dehydro-3-deoxy-D-gluconate 6-phosphate + H2O | cytosol | 4.2.1.12 | edd [LF82_0547] | -
EDA: 2-dehydro-3-deoxy-phosphogluconate aldolase | 2-Dehydro-3-deoxy-D-gluconate 6-phosphate → Glyceraldehyde 3-phosphate + Pyruvate | cytosol | 4.1.2.14, 4.1.2.55 | eda [LF82_0546] | -
TALA: Transaldolase | Glyceraldehyde 3-phosphate + Sedoheptulose 7-phosphate ⇌ D-Erythrose 4-phosphate + D-Fructose 6-phosphate | cytosol | 2.2.1.2 | talA [LF82_2215] or talB [LF82_2216] | -
FBA3: Sedoheptulose 1,7-bisphosphate D-glyceraldehyde-3-phosphate-lyase | Sedoheptulose 1,7-bisphosphate ⇌ Dihydroxyacetone phosphate + D-Erythrose 4-phosphate | cytosol | 4.1.2.13 | fbaA [LF82_0623] | -
TKT2: Transketolase | D-Erythrose 4-phosphate + D-Xylulose 5-phosphate ⇌ D-Fructose 6-phosphate + Glyceraldehyde 3-phosphate | cytosol | 2.2.1.1 | tktB [LF82_2271] | -
TKT1: Transketolase | Alpha-D-Ribose 5-phosphate + D-Xylulose 5-phosphate ⇌ Glyceraldehyde 3-phosphate + Sedoheptulose 7-phosphate | cytosol | 2.2.1.1 | tktB [LF82_2271] | -
PFK_3: Phosphofructokinase (s7p) | ATP + Sedoheptulose 7-phosphate → ADP + H+ + Sedoheptulose 1,7-bisphosphate | cytosol | 2.7.1.11 | pfkA [LF82_1619] | -
GND: Phosphogluconate dehydrogenase | 6-Phospho-D-gluconate + NADP+ → CO2 + NADPH + D-Ribulose 5-phosphate | cytosol | 1.1.1.44, 1.1.1.351 | gnd [LF82_0905] | -
RPE: Ribulose 5-phosphate 3-epimerase | D-Ribulose 5-phosphate ⇌ D-Xylulose 5-phosphate | cytosol | 5.1.3.1 | rpe [LF82_1920] | -
RPI: Ribose-5-phosphate isomerase | Alpha-D-Ribose 5-phosphate ⇌ D-Ribulose 5-phosphate | cytosol | 5.3.1.6 | rpiA [LF82_1922] or rpiB [LF82_1923] | -